(S)-2-hydroxy-acid oxidase
Rhea reaction RHEA:16789

Enzyme classification: EC 1.1.3.15, (S)-2-hydroxy-acid oxidase
Equation: a (2S)-2-hydroxycarboxylate + O2 = a 2-oxocarboxylate + H2O2
Left side:
- a (2S)-2-hydroxycarboxylate [(2S)-2-hydroxy monocarboxylic acid anion]: CHEBI:58123; formula C2H2O3R, charge -1; SMILES *[C@H](O)C(=O)[O-]
- O2 [dioxygen]: CHEBI:15379; formula O2, charge 0; SMILES O=O
Right side:
- a 2-oxocarboxylate [2-oxo monocarboxylic acid anion]: CHEBI:35179; formula C2O3R, charge -1; SMILES [1*]C(=O)C(=O)[O-]
- H2O2 [hydrogen peroxide]: CHEBI:16240; formula H2O2, charge 0; SMILES OO
Reaction SMILES (left to right): *[C@H](O)C(=O)[O-].O=O>>[1*]C(=O)C(=O)[O-].[H]OO[H]
Status: approved, chemically balanced.
Gene Ontology function: GO:0003973 (S)-2-hydroxy-acid oxidase activity
Cross-references: MetaCyc S-2-HYDROXY-ACID-OXIDASE-RXN; KEGG R01341
Specific form of: a 2-hydroxy carboxylate + O2 = a 2-oxocarboxylate + H2O2 (RHEA:67936)
General form of 4 reaction(s):
- (2S)-2-hydroxyphytanate + O2 = 2-oxophytanate + H2O2 (RHEA:21680)
- (S)-2-hydroxyglutarate + O2 = 2-oxoglutarate + H2O2 (RHEA:27662)
- (S)-4-hydroxymandelate + O2 = 4-hydroxyphenylglyoxylate + H2O2 (RHEA:41227)
- (S)-lactate + O2 = pyruvate + H2O2 (RHEA:55868)

Enzymes curated in Swiss-Prot (18 proteins, 13 organisms):
- Arabidopsis thaliana (Mouse-ear cress): GLO3, Peroxisomal (S)-2-hydroxyacid oxidase GLO3 (Q24JJ8; physiological direction left-to-right; experimental; PMID:24408912); GLO4, Peroxisomal (S)-2-hydroxyacid oxidase GLO4 (Q9LJH5; physiological direction left-to-right; experimental; PMID:24408912); GLO2, Glycolate oxidase 2 (Q9LRS0; physiological direction left-to-right; experimental; PMID:21828292, PMID:25416784)
- Lactobacillus jensenii: F6H94_08130, L-lactate oxidase (A0A5N1I561; experimental; PMID:34555022)
- Lysinibacillus sphaericus (strain C3-41): Bsph_0911, L-lactate oxidase (B1HZY7; experimental; PMID:34555022)
- Roseobacter sp. (strain GAI101): RGAI101_4115, L-lactate oxidase (B7RR92; experimental; PMID:34555022)
- Spinacia oleracea (Spinach): Glycolate oxidase (P05414; physiological direction left-to-right; experimental; PMID:7705356)
- Talaromyces stipitatus (strain ATCC 10500 / CBS 375.48 / QM 6759 / NRRL 1006) (Penicillium stipitatum): TSTA_043820, L-lactate dehydrogenase (cytochrome) (B8MKR3; experimental; PMID:34555022)
- Bos taurus (Bovine): HAO2, 2-Hydroxyacid oxidase 2 (Q3ZBW2; physiological direction left-to-right; by similarity)
- Dictyostelium discoideum (Social amoeba): haox, 2-Hydroxyacid oxidase (Q54E41; physiological direction left-to-right; by similarity)
- Homo sapiens (Human): HAO2, 2-Hydroxyacid oxidase 2 (Q9NYQ3; physiological direction left-to-right; curator inference; PMID:10777549); HAO1, 2-Hydroxyacid oxidase 1 (Q9UJM8; physiological direction left-to-right; curator inference; PMID:10777549, PMID:17669354, PMID:18215067)
- Mus musculus (Mouse): Hao2, 2-Hydroxyacid oxidase 2 (Q9NYQ2; physiological direction left-to-right; curator inference; PMID:10777549); Hao1, 2-Hydroxyacid oxidase 1 (Q9WU19; physiological direction left-to-right; curator inference; PMID:9891009)
- Oryza sativa subsp. indica (Rice): GLO4, Peroxisomal (S)-2-hydroxy-acid oxidase GLO4 (B8B8K5; physiological direction left-to-right; by similarity)
- Oryza sativa subsp. japonica (Rice): GLO4, Peroxisomal (S)-2-hydroxy-acid oxidase GLO4 (Q8H3I4; physiological direction left-to-right; by similarity)
- Rattus norvegicus (Rat): Hao1, 2-Hydroxyacid oxidase 1 (B0BNF9; physiological direction left-to-right; by similarity); Hao2, 2-Hydroxyacid oxidase 2 (Q07523; physiological direction left-to-right; curator inference; PMID:15683236, PMID:3061453, PMID:8508789)

Literature: PMID:5569122, PMID:10777549, PMID:16595582, PMID:18215067
